3-phenylpropanoate degradation in Shigella flexneri serotype 5b (strain 8401)

Class: Aromatic compound metabolism

Member: 3-phenylpropionate-dihydrodiol/cinnamic acid-dihydrodiol dehydrogenase, gene hcaB (SFV_2589), UniProt Q0T1X8, EC 1.3.1.87
  3-(cis-5,6-dihydroxycyclohexa-1,3-dien-1-yl)propanoate + NAD(+) = 3-(2,3-dihydroxyphenyl)propanoate + NADH + H(+) [RHEA:25062]
  (2E)-3-(cis-5,6-dihydroxycyclohexa-1,3-dien-1-yl)prop-2-enoate + NAD(+) = (2E)-3-(2,3-dihydroxyphenyl)prop-2-enoate + NADH + H(+) [RHEA:25066]
  Evidence for the pathway: by sequence model
Member: 3-phenylpropionate/cinnamic acid dioxygenase ferredoxin subunit, gene hcaC (SFV_2588), UniProt Q0T1X9
  Cofactors: [2Fe-2S] cluster
  Function: Part of the multicomponent 3-phenylpropionate dioxygenase, that converts 3-phenylpropionic acid (PP) and cinnamic acid (CI) into 3-phenylpropionate-dihydrodiol (PP-dihydrodiol) and cinnamic acid-dihydrodiol (CI-dihydrodiol), respectively. This protein seems to be a 2Fe-2S ferredoxin.
  Evidence for the pathway: by sequence model
Member: 3-phenylpropionate/cinnamic acid dioxygenase ferredoxin--NAD(+) reductase component, gene hcaD (SFV_2590), UniProt Q0T1X7, EC 1.18.1.3
  2 reduced [2Fe-2S]-[ferredoxin] + NAD(+) + H(+) = 2 oxidized [2Fe-2S]-[ferredoxin] + NADH [RHEA:16521]
  Cofactors: FAD
  Evidence for the pathway: by sequence model
Member: 3-phenylpropionate/cinnamic acid dioxygenase subunit alpha, gene hcaE (SFV_2586), UniProt Q0T1Y1, EC 1.14.12.19
  3-phenylpropanoate + NADH + O2 + H(+) = 3-(cis-5,6-dihydroxycyclohexa-1,3-dien-1-yl)propanoate + NAD(+) [RHEA:20357]
  (E)-cinnamate + NADH + O2 + H(+) = (2E)-3-(cis-5,6-dihydroxycyclohexa-1,3-dien-1-yl)prop-2-enoate + NAD(+) [RHEA:25058]
  Cofactors: Fe cation, [2Fe-2S] cluster
  Function: Part of the multicomponent 3-phenylpropionate dioxygenase. Converts 3-phenylpropionic acid (PP) and cinnamic acid (CI) into 3-phenylpropionate-dihydrodiol (PP-dihydrodiol) and cinnamic acid-dihydrodiol (CI-dihydrodiol), respectively.
  Evidence for the pathway: by sequence model
Member: 3-phenylpropionate/cinnamic acid dioxygenase subunit beta, gene hcaF (SFV_2587), UniProt Q0T1Y0, EC 1.14.12.19
  3-phenylpropanoate + NADH + O2 + H(+) = 3-(cis-5,6-dihydroxycyclohexa-1,3-dien-1-yl)propanoate + NAD(+) [RHEA:20357]
  (E)-cinnamate + NADH + O2 + H(+) = (2E)-3-(cis-5,6-dihydroxycyclohexa-1,3-dien-1-yl)prop-2-enoate + NAD(+) [RHEA:25058]
  Evidence for the pathway: by sequence model
